Pathway: lipoprotein biosynthesis (diacylglyceryl transfer)
Organism: Sinorhizobium medicae (strain WSM419) (Ensifer medicae)

Class: Protein modification

Member: Phosphatidylglycerol--prolipoprotein diacylglyceryl transferase, gene lgt (Smed_2252), UniProt A6UBQ4, EC 2.5.1.145
  L-cysteinyl-[prolipoprotein] + a 1,2-diacyl-sn-glycero-3-phospho-(1'-sn-glycerol) = an S-1,2-diacyl-sn-glyceryl-L-cysteinyl-[prolipoprotein] + sn-glycerol 1-phosphate + H(+) [RHEA:56712]
  Location: Cell inner membrane; Multi-pass membrane protein
  Evidence for the pathway: by sequence model
